One subsystem of Published model iRS1563, a genome-scale metabolic model of Zea mays: 59 reactions and 87 genes.
The model file names no subsystems; reactions are grouped by the subsystem or pathway that their identifiers have in BiGG, VMH, KEGG or MetaCyc, so a group may be only a fragment of its pathway.

- H2O + ADP -> Orthophosphate + AMP + H+ in the cytoplasm. ADP phosphohydrolase, no gene assigned.
- ATP + AMP <-> 2 ADP + H+ in the cytoplasm. ATP:AMP phosphotransferase, encoded by LOC100282978.
- ATP + AMP <-> 2 ADP + H+ in the plastid. ATP:AMP phosphotransferase, no gene assigned.
- H2O + AMP + H+ <-> NH3 + IMP in the cytoplasm. AMP aminohydrolase, encoded by LOC103638712.
- H2O + IMP -> Orthophosphate + Inosine in the cytoplasm. Inosine 5'-monophosphate phosphohydrolase, encoded by LOC100283993.
- Orthophosphate + Inosine <-> Hypoxanthine + alpha-D-Ribose 1-phosphate in the cytoplasm. inosine:phosphate alpha-D-ribosyltransferase, encoded by LOC100276369.
- Diphosphate + IMP <-> 5-Phospho-alpha-D-ribose 1-diphosphate + Hypoxanthine in the cytoplasm. IMP:diphosphate phospho-D-ribosyltransferase, encoded by LOC103633099 and LOC103648076.
- Diphosphate + AMP <-> 5-Phospho-alpha-D-ribose 1-diphosphate + Adenine in the cytoplasm. AMP:diphosphate phospho-D-ribosyltransferase, encoded by (LOC100282652 or LOC100384578) or (LOC100275493 or LOC100283312 or LOC100275493 or LOC100384165) or (LOC100280638 or LOC100280638 or LOC100282652) or GRMZM2G348512.
- H2O + L-Glutamine + 5-Phospho-alpha-D-ribose 1-diphosphate -> Diphosphate + L-Glutamate + 5-Phosphoribosylamine in the cytoplasm. 5-phosphoribosylamine:diphosphate phospho-alpha-D-ribosyltransferase (glutamate-amidating), encoded by LOC100282748.
- ATP + Glycine + 5-Phosphoribosylamine -> ADP + Orthophosphate + 2 H+ + 5'-Phosphoribosylglycinamide in the cytoplasm. 5-Phospho-D-ribosylamine:glycine ligase (ADP-forming), no gene assigned.
- Diphosphate + 1-(5'-Phosphoribosyl)-5-amino-4-imidazolecarboxamide <-> 5-Phospho-alpha-D-ribose 1-diphosphate + 5-Amino-4-imidazolecarboxyamide in the cytoplasm. 1-(5'-Phosphoribosyl)-5-amino-4-imidazolecarboxamide:pyrophosphate", 'phosphoribosyltransferase, no gene assigned.
- H2O + IMP <-> 1-(5'-Phosphoribosyl)-5-formamido-4-imidazolecarboxamide in the cytoplasm. IMP 1,2-hydrolase (decyclizing), encoded by LOC103629163.
- H2O + NAD+ + IMP <-> NADH + H+ + Xanthosine 5'-phosphate in the cytoplasm. IMP:NAD+ oxidoreductase, encoded by (LOC100283955 or LOC100283955) or LOC100283456.
- ATP + NH3 + Xanthosine 5'-phosphate -> Diphosphate + AMP + GMP in the cytoplasm. Xanthosine-5'-phosphate:ammonia ligase (AMP-forming), encoded by LOC100273311 or LOC100193424 or LOC100191987.
- H2O + GMP -> Orthophosphate + Guanosine in the cytoplasm. Guanosine 5'-monophosphate phosphohydrolase, encoded by LOC103648617 or LOC100283790.
- H2O + Guanosine <-> D-Ribose + Guanine in the cytoplasm. Guanosine ribohydrolase, encoded by LOC100274274 or LOC100274274 or LOC100274274.
- H2O + Xanthosine <-> D-Ribose + Xanthine in the cytoplasm. Xanthosine ribohydrolase, no gene assigned.
- NADH + H+ + Xanthine -> H2O + NAD+ + Hypoxanthine in the cytoplasm. hypoxanthine:NAD+ oxidoreductase, no gene assigned.
- H2O + NAD+ + Xanthine -> NADH + H+ + Urate in the cytoplasm. xanthine:NAD+ oxidoreductase, no gene assigned.
- H2O + Oxygen + Urate -> H2O2 + 5-Hydroxyisourate in the cytoplasm. Urate:oxygen oxidoreductase, encoded by LOC100284953.
- H2O + Oxygen + Xanthine -> H2O2 + Urate in the cytoplasm. Xanthine:oxygen oxidoreductase, encoded by AC155376.2_FG and GRMZM2G476898.
- H2O + ATP + L-Glutamine + Xanthosine 5'-phosphate -> Diphosphate + AMP + L-Glutamate + GMP in the cytoplasm. Xanthosine-5'-phosphate:L-glutamine amido-ligase (AMP-forming), encoded by LOC100274380.
- ADP + 2 H+ + IMP -> ATP + Inosine in the cytoplasm. ATP:inosine 5'-phosphotransferase, encoded by LOC100384368.
- H2O + AMP -> Orthophosphate + Adenosine in the cytoplasm. Adenosine 5'-monophosphate phosphohydrolase, encoded by LOC100282561.
- ADP + AMP + 2 H+ -> ATP + Adenosine in the cytoplasm. ATP:adenosine 5'-phosphotransferase, encoded by LOC100285661 or LOC100285661 or LOC100382424 or LOC100282107 or LOC100382424 or LOC103652794 or LOC100502333.
- H2O + P1,P3-Bis(5'-adenosyl) triphosphate -> ADP + AMP + 2 H+ in the cytoplasm. P1,P3-bis(5'-adenosyl)-triphosphate adenylohydrolase, encoded by LOC100277946.
- H2O + GDP -> Orthophosphate + H+ + GMP in the cytoplasm. GDP phosphohydrolase, encoded by GRMZM2G042269.
- H2O + GTP -> Diphosphate + GMP in the cytoplasm. GTP diphosphohydrolase (diphosphate-forming);', "Guanosine 5'-triphosphate pyrophosphohydrolase, encoded by LOC542400 or GRMZM2G386046 or LOC542520.
- ADP + 3'-Phosphoadenylyl sulfate + 2 H+ -> ATP + Adenylyl sulfate in the cytoplasm. ATP:adenylylsulfate 3'-phosphotransferase, encoded by GRMZM2G163338 and LOC100217128 and LOC100274592 and NP_001130558.
- ATP + Sulfate -> Diphosphate + Adenylyl sulfate in the cytoplasm. ATP:sulfate adenylyltransferase, encoded by LOC541968.
- H2O + ITP -> Diphosphate + H+ + IMP in the cytoplasm. Inosine 5'-triphosphate pyrophosphohydrolase, no gene assigned.
- ADP + H+ + ITP -> ATP + IDP in the cytoplasm. ATP:IDP phosphotransferase, no gene assigned.
- H2O + IDP -> Orthophosphate + H+ + IMP in the cytoplasm. IDP phosphohydrolase, encoded by LOC103642918.
- H2O + NAD+ + IMP <-> NADH + H+ + Xanthosine 5'-phosphate in the plastid. IMP:NAD+ oxidoreductase, encoded by GRMZM2G061023.
- ATP + dAMP <-> ADP + H+ + dADP in the cytoplasm. ATP:dAMP phosphotransferase, encoded by MMT1.
- ATP + dADP <-> ADP + H+ + dATP in the cytoplasm. ATP:dADP phosphotransferase, no gene assigned.
- ATP + dGDP <-> ADP + H+ + dGTP in the cytoplasm. ATP:dGDP phosphotransferase, encoded by GRMZM2G034143.
- H2O + dGTP -> Diphosphate + H+ + dGMP in the cytoplasm. 2'-Deoxyguanosine 5'-triphosphate diphosphohydrolase, encoded by LOC100284489.
- H2O + dGMP <-> Orthophosphate + Deoxyguanosine in the cytoplasm. 2'-Deoxyguanosine 5'-monophosphate phosphohydrolase, encoded by LOC100273013.
- H2O + dAMP <-> Orthophosphate + Deoxyadenosine in the cytoplasm. 2'-Deoxyadenosine 5'-monophosphate phosphohydrolase, no gene assigned.
- H2O + Deoxyadenosine <-> NH3 + Deoxyinosine in the cytoplasm. Deoxyadenosine aminohydrolase, encoded by LOC100281785 or (LOC100383523 and LOC100383523 and LOC100383523) or LOC103640823 or LOC100281546 or LOC103644323.
- H2O + (S)(+)-Allantoin -> Allantoate in the cytoplasm. (S)(+)-Allantoin amidohydrolase, encoded by LOC100284704 and LOC100280755.
- H2O + Allantoate <-> Urea + (-)-Ureidoglycolate in the cytoplasm. Allantoate amidinohydrolase, encoded by (LOC100273826 and GRMZM2G064056 and GRMZM2G064056 and GRMZM2G064056 and GRMZM2G064056) or GRMZM2G064056.
- 2 H2O + 2 Urea -> 2 CO2 + 3 NH3 in the cytoplasm. Urea amidohydrolase, encoded by GRMZM2G031117 or LOC100192808.
- (-)-Ureidoglycolate <-> Glyoxylate + Urea in the cytoplasm. (S)-ureidoglycolate urea-lyase (glyoxylate-forming), encoded by AC226235.2_FG.
- H2O + XTP -> Diphosphate + H+ + Xanthosine 5'-phosphate in the cytoplasm. XTP pyrophosphohydrolase, encoded by LOC100193648.
- ATP + dIDP <-> ADP + H+ + dITP in the cytoplasm. ATP:dIDP phosphotransferase, encoded by GRMZM2G067453.
- H2O + dITP -> Diphosphate + H+ + 2'-Deoxyinosine 5'-phosphate in the cytoplasm. 2'-Deoxyinosine-5'-triphosphate pyrophosphohydrolase, no gene assigned.
- 2 H+ + 1-(5-Phospho-D-ribosyl)-5-amino-4-imidazolecarboxylate <-> CO2 + Aminoimidazole ribotide in the cytoplasm. 1-(5-phospho-D-ribosyl)-5-amino-4-imidazolecarboxylate carboxy-lyase, encoded by LOC100274212.
- ATP + 2-(Formamido)-N1-(5'-phosphoribosyl)acetamidine <-> ADP + Orthophosphate + 2 H+ + Aminoimidazole ribotide in the cytoplasm. 2-(Formamido)-N1-(5-phosphoribosyl)acetamidine cyclo-ligase (ADP-forming), encoded by LOC100285945 and LOC100285945.
- H2O + ATP + L-Glutamine + 5'-Phosphoribosyl-N-formylglycinamide -> ADP + Orthophosphate + L-Glutamate + 2-(Formamido)-N1-(5'-phosphoribosyl)acetamidine in the cytoplasm. 5'-Phosphoribosylformylglycinamide:L-glutamine amido-ligase", '(ADP-forming), no gene assigned.
- ATP + L-Aspartate + 1-(5-Phospho-D-ribosyl)-5-amino-4-imidazolecarboxylate <-> ADP + Orthophosphate + 2 H+ + 1-(5'-Phosphoribosyl)-5-amino-4-(N-succinocarboxamide)-imidazole in the cytoplasm. 1-(5-Phosphoribosyl)-5-amino-4-carboxyimidazole:L-aspartate ligase (ADP-forming), encoded by pho1 or GRMZM2G147770.
- 1-(5'-Phosphoribosyl)-5-amino-4-(N-succinocarboxamide)-imidazole <-> Fumarate + 1-(5'-Phosphoribosyl)-5-amino-4-imidazolecarboxamide in the cytoplasm. 1-(5'-Phosphoribosyl)-5-amino-4-(N-succinocarboxamide)-imidazole", 'AMP-lyase, encoded by LOC100384368.
- 10-Formyltetrahydrofolate + 1-(5'-Phosphoribosyl)-5-amino-4-imidazolecarboxamide -> Tetrahydrofolate + 1-(5'-Phosphoribosyl)-5-formamido-4-imidazolecarboxamide in the cytoplasm. 10-Formyltetrahydrofolate:5'-phosphoribosyl-5-amino-4-", 'imidazolecarboxamide formyltransferase, encoded by GRMZM2G088753 and GRMZM2G088753.
- ATP + Formate + 1-(5'-Phosphoribosyl)-5-amino-4-imidazolecarboxamide -> ADP + Orthophosphate + H+ + 1-(5'-Phosphoribosyl)-5-formamido-4-imidazolecarboxamide in the cytoplasm. 5-formaminoimidazole-4-carboxamide-1-beta-D-ribofuranosyl', "5'-monophosphate synthetase, encoded by LOC100285661 or LOC100285661 or LOC100382424 or LOC100282107 or LOC100382424 or LOC103652794.
- 5-Amino-4-imidazole carboxylate -> CO2 + 5-Aminoimidazole in the cytoplasm. rxn03235, encoded by GRMZM2G051613 and LOC100285005 and LOC103634509 and GRMZM2G030510 and LOC100283003 and LOC100272681 and LOC100280404 and LOC100191453 and LOC100285721 and GRMZM2G172997 and LOC100194239 and LOC100282384 and LOC100280596 and LOC100282004 and LOC100282690 and LOC100281028 and GRMZM2G141605.
- ADP + Thioredoxin -> H2O + dADP + Thioredoxin disulfide in the cytoplasm. 2'-Deoxyadenosine 5'-diphosphate:oxidized-thioredoxin", "2'-oxidoreductase, no gene assigned.
- H2O + Thioredoxin disulfide + dGDP -> GDP + Thioredoxin in the cytoplasm. 2'-Deoxyguanosine 5'-diphosphate:oxidized-thioredoxin", "2'-oxidoreductase, no gene assigned.
- GTP + Thioredoxin -> H2O + dGTP + Thioredoxin disulfide in the cytoplasm. 2'-Deoxyguanosine 5'-triphosphate:oxydized-thioredoxin 2'-oxidoreductase, encoded by NP_001150669.

Genes: LOC100282978, GRMZM2G031117, LOC100192808, LOC103638712, LOC100282561, LOC100285661, LOC100382424, LOC100282107, LOC103652794, LOC100502333, LOC100277946, LOC100282652, LOC100384578, LOC100275493, LOC100283312, LOC100384165, LOC100280638, GRMZM2G348512, GRMZM2G042269, LOC542400, GRMZM2G386046, LOC542520, GRMZM2G163338, LOC100217128, LOC100274592, NP_001130558, LOC541968, AC226235.2_FG, LOC103642918, LOC100282748, LOC100283993, LOC103629163, LOC100283955, LOC100283456, GRMZM2G061023, LOC100384368, LOC103633099, LOC103648076, LOC103648617, LOC100283790, LOC100273311, LOC100193424, LOC100191987, LOC100274380, MMT1, LOC100274274, LOC100284489, GRMZM2G034143, LOC100276369, LOC100273013, LOC100284953, AC155376.2_FG, GRMZM2G476898, LOC100273826, GRMZM2G064056, LOC100284704, LOC100280755, LOC100281785, LOC100383523, LOC103640823, LOC100281546, LOC103644323, LOC100193648, GRMZM2G067453, LOC100285945, LOC100274212, GRMZM2G088753, pho1, GRMZM2G147770, GRMZM2G051613, LOC100285005, LOC103634509, GRMZM2G030510, LOC100283003, LOC100272681, LOC100280404, LOC100191453, LOC100285721, GRMZM2G172997, LOC100194239, LOC100282384, LOC100280596, LOC100282004, LOC100282690, LOC100281028, GRMZM2G141605, NP_001150669

Subsystem: Purine metabolism